Organism: Mus musculus
Source: CORUM 5.0

Subunits:
1. Rsph3b
2. Rsph4a

Complex: Rsph3b-Rsph4a complex